Organism: Homo sapiens
Source: UniProt family, family

Members (4):
- IGFL1, IGFL2, IGFL3, IGFL4

Category: IGFL